Data on one enzyme class from the literature (BRENDA) (part 8 of 10)
Reaction and mechanism in Paracoccus denitrificans: NAD(P)H + H+ + a quinone = NAD(P)+ + a hydroquinone (the activity obeys the standard bi-bi ping-pong reaction mechanism) [Sedlacek 2014]
Natural substrates and products in Paracoccus denitrificans: the flavoprotein ferric reductase B, FerB, from Paracoccus denitrificans is one of two major enzymes able to reduce Fe(III)-ligand complexes when NADH is the electron donor. The protein is also active as a chromate reductase and, to a substantially greater extent, as a quinone reductase [Sedlacek 2014]; NADH + H+ + a quinone <=> NAD+ + a hydroquinone (hydride transfer occurs from the 4-pro-S position of NADH to the solvent-accessible si side of the flavin ring) [Sedlacek 2014]
Substrates and products in Paracoccus denitrificans: low activity with riboflavin instead of FMN [Sedlacek 2014]; NADH + H+ + 2,3-dimethoxy-5-methyl-1,4-benzoquinone <=> NAD+ + 2,3-dimethoxy-5-methyl-1,4-benzoquinol (i.e. ubiquinone-10, UQ-10, a quinone electron acceptor) [Sedlacek 2014]; NADH + H+ + 2,3-dimethoxy-5-methyl-2,5-cyclohexadiene-1,4-dione <=> NAD+ + 2,3-dimethoxy-5-methylbenzene-1,4-diol (i.e. ubiquinone-0, UQ-0, a quinone electron acceptor) [Sedlacek 2014]; NADH + H+ + a quinone <=> NAD+ + a hydroquinone (hydride transfer occurs from the 4-pro-S position of NADH to the solvent-accessible si side of the flavin ring. The first, reductive half-reaction of flavin cofactor is rate-limiting) [Sedlacek 2014]
Cofactors in Paracoccus denitrificans: FMN (flavin mononucleotide groups are non-covalently bound at the opposite sides of the subunit interface of the enzyme dimer, binding site structure analysis, overview. The flavin is required for activity, residue Glu77 anchors a conserved water molecule in close proximity to the O2 of FMN, with the probable role of facilitating flavin reduction. interaction of apoenzyme with the FMN phosphate significantly stabilizes the complex with the enzyme. Hydride transfer occurs from the 4-pro-S position of NADH to the solvent-accessible si side of the flavin ring. The first, reductive half-reaction of flavin cofactor is rate-limiting. Importance of residue Ser11, Arg13, Ser16 and Asn18 for FMN binding, and of the tyrosine residues Tyr46 and Tyr78 and possibly also Ser113 for capturing the isoalloxazine ring of FMN) [Sedlacek 2014]; the enzyme is not NADPH-dependent, but NADH-dependent [Sedlacek 2014]; NAD+ [Sedlacek 2014]; NADH [Sedlacek 2014]; riboflavin (low activity with riboflavin instead of FMN) [Sedlacek 2014]
KM in Paracoccus denitrificans: steady-state kinetics, stopped-flow spectrophotometry [Sedlacek 2014]; 0.02 mM for NADH (pH 7.4, 25°C, recombinant mutant R95A) [Sedlacek 2014]; 0.022 mM for NADH (pH 7.4, 25°C, recombinant wild-type enzyme) [Sedlacek 2014]; 0.03 mM for NADH (pH 7.4, 25°C, recombinant mutant E77K) [Sedlacek 2014]; 0.03 mM for NADH (pH 7.4, 25°C, recombinant mutant R80E) [Sedlacek 2014]; 0.038 mM for NADH (pH 7.4, 25°C, recombinant mutant G118I) [Sedlacek 2014]; 0.04 mM for NADH (pH 7.4, 25°C, recombinant mutant Y78A) [Sedlacek 2014]; 0.06 mM for NADH (pH 7.4, 25°C, recombinant mutant S113A) [Sedlacek 2014]; 0.07 mM for NADH (pH 7.4, 25°C, recombinant mutant R95E) [Sedlacek 2014]; 0.085 mM for NADH (pH 7.4, 25°C, recombinant mutant G118F) [Sedlacek 2014]; 0.18 mM for NADH (pH 7.4, 25°C, recombinant mutant E77A) [Sedlacek 2014]; 0.25 mM for NADH (pH 7.4, 25°C, recombinant mutant E77L) [Sedlacek 2014]; 0.35 mM for NADH (pH 7.4, 25°C, recombinant mutant R80K) [Sedlacek 2014]; 0.41 mM for NADH (pH 7.4, 25°C, recombinant mutant G115F) [Sedlacek 2014]; 0.42 mM for NADH (pH 7.4, 25°C, recombinant mutant E77M) [Sedlacek 2014]; 0.58 mM for NADH (pH 7.4, 25°C, recombinant mutant R80L) [Sedlacek 2014]; 0.63 mM for NADH (pH 7.4, 25°C, recombinant mutant G115I) [Sedlacek 2014]; 0.78 mM for NADH (pH 7.4, 25°C, recombinant mutant R80M) [Sedlacek 2014]
kcat in Paracoccus denitrificans: 0.072 s-1 for NADH (pH 7.4, 25°C, recombinant mutant E77L) [Sedlacek 2014]; 0.142 s-1 for NADH (pH 7.4, 25°C, recombinant mutant R80L) [Sedlacek 2014]; 0.275 s-1 for NADH (pH 7.4, 25°C, recombinant mutant R80E) [Sedlacek 2014]; 0.302 s-1 for NADH (pH 7.4, 25°C, recombinant mutant R80M) [Sedlacek 2014]; 0.75 s-1 for NADH (pH 7.4, 25°C, recombinant mutant E77K) [Sedlacek 2014]; 1.7 s-1 for NADH (pH 7.4, 25°C, recombinant mutant G115I) [Sedlacek 2014]; 2.2 s-1 for NADH (pH 7.4, 25°C, recombinant mutant G115F) [Sedlacek 2014]; 2.5 s-1 for NADH (pH 7.4, 25°C, recombinant mutant E77M) [Sedlacek 2014]; 9.5 s-1 for NADH (pH 7.4, 25°C, recombinant mutant R80K) [Sedlacek 2014]; 12 s-1 for NADH (pH 7.4, 25°C, recombinant mutant G118I) [Sedlacek 2014]; 17.9 s-1 for NADH (pH 7.4, 25°C, recombinant mutant E77A) [Sedlacek 2014]; 21.1 s-1 for NADH (pH 7.4, 25°C, recombinant mutant R95E) [Sedlacek 2014]; 76.7 s-1 for NADH (pH 7.4, 25°C, recombinant mutant S113A) [Sedlacek 2014]; 77 s-1 for NADH (pH 7.4, 25°C, recombinant mutant G118F) [Sedlacek 2014]; 146 s-1 for NADH (pH 7.4, 25°C, recombinant mutant R95A) [Sedlacek 2014]; 196 s-1 for NADH (pH 7.4, 25°C, recombinant mutant Y78A) [Sedlacek 2014]; 258 s-1 for NADH (pH 7.4, 25°C, recombinant wild-type enzyme) [Sedlacek 2014]
kcat/KM in Paracoccus denitrificans: 0.24 mM-1 s-1 for NADH (pH 7.4, 25°C, recombinant mutant R80L) [Sedlacek 2014]; 0.29 mM-1 s-1 for NADH (pH 7.4, 25°C, recombinant mutant E77L) [Sedlacek 2014]; 0.39 mM-1 s-1 for NADH (pH 7.4, 25°C, recombinant mutant R80M) [Sedlacek 2014]; 2.7 mM-1 s-1 for NADH (pH 7.4, 25°C, recombinant mutant G115I) [Sedlacek 2014]; 5.4 mM-1 s-1 for NADH (pH 7.4, 25°C, recombinant mutant G115F) [Sedlacek 2014]; 6 mM-1 s-1 for NADH (pH 7.4, 25°C, recombinant mutant E77M) [Sedlacek 2014]; 9.2 mM-1 s-1 for NADH (pH 7.4, 25°C, recombinant mutant R80E) [Sedlacek 2014]; 25 mM-1 s-1 for NADH (pH 7.4, 25°C, recombinant mutant E77K) [Sedlacek 2014]; 99 mM-1 s-1 for NADH (pH 7.4, 25°C, recombinant mutant E77A) [Sedlacek 2014]; 302 mM-1 s-1 for NADH (pH 7.4, 25°C, recombinant mutant R95E) [Sedlacek 2014]; 316 mM-1 s-1 for NADH (pH 7.4, 25°C, recombinant mutant G118I) [Sedlacek 2014]; 906 mM-1 s-1 for NADH (pH 7.4, 25°C, recombinant mutant G118F) [Sedlacek 2014]; 1278 mM-1 s-1 for NADH (pH 7.4, 25°C, recombinant mutant S113A) [Sedlacek 2014]; 2767 mM-1 s-1 for NADH (pH 7.4, 25°C, recombinant mutant R80K) [Sedlacek 2014]; 4900 mM-1 s-1 for NADH (pH 7.4, 25°C, recombinant mutant Y78A) [Sedlacek 2014]; 7292 mM-1 s-1 for NADH (pH 7.4, 25°C, recombinant mutant R95A) [Sedlacek 2014]; 11727 mM-1 s-1 for NADH (pH 7.4, 25°C, recombinant wild-type enzyme) [Sedlacek 2014]
Function in Paracoccus denitrificans: evolution (enzyme FerB is listed in the NADPH-dependent FMN reductase family, PF03358) [Sedlacek 2014]; importance of residue Ser11, Arg13, Ser16 and Asn18 for FMN binding, and of the tyrosine residues Tyr46 and Tyr78 and possibly also Ser113 for capturing the isoalloxazine ring of FMN. FMN and NADH docking, overview [Sedlacek 2014]; physiological function (FerB from Paracoccus denitrificans is a soluble cytoplasmic flavoprotein that accepts redox equivalents from NADH or NADPH and transfers them to various acceptors such as quinones, ferric complexes and chromate) [Sedlacek 2014]
Localisation in Paracoccus denitrificans: cytoplasm [Sedlacek 2014]
Variants in Paracoccus denitrificans: E77A (site-directed mutagenesis, the mutant shows highly reduced activity compared to wild-type) [Sedlacek 2014]; E77K (site-directed mutagenesis, the mutant shows highly reduced activity compared to wild-type) [Sedlacek 2014]; E77L (site-directed mutagenesis, almost inactive mutant) [Sedlacek 2014]; E77M (site-directed mutagenesis, the mutant shows highly reduced activity compared to wild-type) [Sedlacek 2014]; G115F (site-directed mutagenesis, the mutant shows highly reduced activity compared to wild-type) [Sedlacek 2014]; G115I (site-directed mutagenesis, the mutant shows highly reduced activity compared to wild-type) [Sedlacek 2014]; G118F (site-directed mutagenesis, the mutant shows highly reduced activity compared to wild-type) [Sedlacek 2014]; G118I (site-directed mutagenesis, the mutant shows highly reduced activity compared to wild-type) [Sedlacek 2014]; N18A (site-directed mutagenesis, the mutation does not at all affect the enzyme activity) [Sedlacek 2014]; N79A (site-directed mutagenesis, the mutation does not at all affect the enzyme activity) [Sedlacek 2014]; R13A (site-directed mutagenesis, the mutation does not at all affect the enzyme activity) [Sedlacek 2014]; R80E (site-directed mutagenesis, the mutant shows highly reduced activity compared to wild-type) [Sedlacek 2014]; R80K (site-directed mutagenesis, the mutant shows highly reduced activity compared to wild-type) [Sedlacek 2014]; R80L (site-directed mutagenesis, almost inactive mutant) [Sedlacek 2014]; R80M (site-directed mutagenesis, almost inactive mutant) [Sedlacek 2014]; R95A (site-directed mutagenesis, replacing the bulky Arg95 in the vicinity of the active site with alanine substantially enhances the activity of the mutant towards external flavins compared to the wild-type) [Sedlacek 2014]; R95A (site-directed mutagenesis, the mutant shows reduced activity compared to wild-type) [Sedlacek 2014]; R95E (site-directed mutagenesis, the mutant shows highly reduced activity compared to wild-type) [Sedlacek 2014]; S113A (site-directed mutagenesis, the mutant shows highly reduced activity compared to wild-type) [Sedlacek 2014]; S11A (site-directed mutagenesis, the mutation does not at all affect the enzyme activity) [Sedlacek 2014]; S16A (site-directed mutagenesis, the mutation does not at all affect the enzyme activity) [Sedlacek 2014]; Y46A (site-directed mutagenesis, the mutation does not at all affect the enzyme activity) [Sedlacek 2014]; Y78A (site-directed mutagenesis, the mutant shows reduced activity compared to wild-type) [Sedlacek 2014]
Variants in Paracoccus denitrificans: Y78A (site-directed mutagenesis, the mutation does not at all affect the enzyme activity) [Sedlacek 2014]
Subunits in Paracoccus denitrificans: dimer (a head-to-tail dimer with two flavin mononucleotide groups bound at the opposite sides of the subunit interface. The dimers tend to self-associate to a tetrameric form at higher protein concentrations. Amino acid residues important for the binding of FMN and NADH and for the catalytic activity are identified) [Sedlacek 2014]; occurrence of a dimer-tetramer equilibrium [Sedlacek 2014]
pH optimum in Paracoccus denitrificans: 7.4 (assay at) [Sedlacek 2014]
Temperature optimum in Paracoccus denitrificans: stopped-flow spectrophotometry at 10°C [Sedlacek 2014]; 25 °C (assay at) [Sedlacek 2014]
Crystal structure in Paracoccus denitrificans: purified recombinant wild-type andd selenomethionine-labeled His6-tagged wild-type enzyme in complex with NADH, X-ray diffraction structure determination and analysis at 1.4-1.75 A resolution, multiple wavelength anomalous dispersion using selenium anomalous signal, modeling [Sedlacek 2014]
Cloning in Paracoccus denitrificans: gene ferB, sequence comparisons and phylogenetic tree, recombinant expression of His6-tagged wild-type and mutant enzymes in Escherichia coli strain BL21(DE3) [Sedlacek 2014]
Purification in Paracoccus denitrificans: recombinant His6-tagged wild-type and mutant enzymes from Escherichia coli strain BL21(DE3) [Sedlacek 2014]
Natural substrates and products in Bos taurus: vitamin K + NAD(P)H + H+ -> reduced vitamin K + NAD(P)+ [Märki 1960]; NADH + H+ + duroquinone -> NAD+ + duroquinol [Bongard 2011]; NADPH + H+ + duroquinone -> NADP+ + duroquinol [Bongard 2011]
Substrates and products in Bos taurus: 2-methyl-1,4-naphthoquinone + NAD(P)H -> 2-methyl-1,4-naphthoquinol + NAD(P)+ (artificial acceptor, trivial name menadione) [Giuditta 1961, Märki 1960, Lind 1990]; 2-methyl-3-phytyl-1,4-naphthoquinone + NAD(P)H -> 2-methyl-3-phytyl-1,4-naphthohydroquinone + NAD(P)+ [Giuditta 1961]; K3[Fe(CN)6] + NAD(P)H -> K4[Fe(CN)6] + NAD(P)+ (no activity with coenzyme Q10) [Giuditta 1961]; K3[Fe(CN)6] + NAD(P)H -> K4[Fe(CN)6] + NAD(P)+ (no activity with lipoic acid, cytochrome c and vitamin K1) [Giuditta 1961, Märki 1960]; methylene blue + NAD(P)H -> reduced methylene blue + NAD(P)+ [Giuditta 1961]; NAD(P)H + H+ + oxidized 2,6-dichlorophenolindophenol -> NAD(P)+ + reduced 2,6-dichlorophenolindophenol [Giuditta 1961, Märki 1960, Lind 1990]; potassiumferricyanide + NADH + H+ <=> potassium ferrocyanide + NAD+ [Giuditta 1961]; potassiumferricyanide + NADPH + H+ <=> potassium ferrocyanide + NADP+ [Giuditta 1961]; 1,4-dimethoxymethylbenzoquinone + NAD(P)H -> 1,4-dimethoxymethylhydrobenzoquinone + NAD(P)+ [Märki 1960]; 1,4-naphthoquinone + NAD(P)H -> 1,4-naphthohydroquinone + NAD(P)+ [Märki 1960]; 1,4-tetramethylbenzoquinone + NAD(P)H -> 1,4-tetramethylhydrobenzoquinone + NAD(P)+ [Märki 1960]; 2,3-dimethyl-1,4-naphthoquinone + NAD(P)H -> 2,3-dimethyl-1,4-hydronaphthoquinone + NAD(P)+ [Märki 1960]; 2-ethyl-1,4-naphthoquinone + NAD(P)H -> 2-ethyl-1,4-hydronaphthoquinone + NAD(P)+ [Märki 1960]; 2-methyl-1,4-naphthoquinone + NAD(P)H -> 2-methyl-1,4-dihydronaphthoquinone + NAD(P)+ [Märki 1960]; benzoquinone + 2 NAD(P)H + H+ -> benzohydroquinone + 2 NAD(P)+ [Märki 1960]; vitamin K2 + NAD(P)H -> reduced vitamin K2 + NAD(P)+ [Märki 1960]; duroquinone + NADPH -> durohydroquinone + NADP+ (in both normoxic and hyperoxia-exposed cells, enzyme is the dominant duroquinone reductase) [Merker 2006]
Cofactors in Bos taurus: FAD (stimulates) [Giuditta 1961]; FAD (enzyme contains FAD) [Giuditta 1961, Märki 1960]; FMN (stimulation) [Giuditta 1961]; NAD+ [Giuditta 1961]; NADP+ [Giuditta 1961]; FAD (contains 1 mol of FAD per mol of enzyme) [Märki 1960]; NADH [Märki 1960, Bongard 2011]; NADPH [Märki 1960, Bongard 2011]
Activators (+) in Bos taurus: duroquinone (stimulates NQO1 activity) [Bongard 2011]
Inhibitors (-) in Bos taurus: 1,10-phenanthroline [Giuditta 1961]; 2,4-dinitrophenol (0.067 mM, 56% inhibition) [Giuditta 1961]; 3,3'-methylene-bis(4-hydroxycoumarin) (0.000033 mM, 56% inhibition) [Giuditta 1961]; 4-hydroxymercuribenzoate (0.067 mM, 50% inhibition) [Giuditta 1961]; Amytal (6.6 mM, 55% inhibition) [Giuditta 1961]; N-ethyl maleimide (0.33 mM, complete inhibition) [Giuditta 1961]; 2-(4'-chlorophenyl)-indan-1,3-dione (0.0002 mM, 50% inhibition) [Märki 1960]; 3,3'-methylene-bis(4-hydroxycoumarin) [Märki 1960]; 3-(alpha-phenylpropyl)-4-hydroxycoumarin (0.01 mM, 50% inhibition) [Märki 1960]; 3-[alpha-(4'-nitrophenyl)-beta-acetylethyl]-4-hydroxycoumarin (0.02 mM, 50% inhibition) [Märki 1960]; 4,4'-dichlorodicoumarol (0.001 mM, 50% inhibition) [Märki 1960]; 4-Hydroxycoumarin [Märki 1960]; 4-Methoxycoumarin [Märki 1960]; Dicoumarol dimethylether (0.0005, 50% inhibition) [Märki 1960]; ethyl bis(2-hydroxy-4-oxo-4H-chromen-3-yl)acetate [Märki 1960]; methylene-5,5'-bis(4,6-dioxo-2-methyldihydropyran) (0.003 mM, 50% inhibition) [Märki 1960]; not inhibited by iodoacetate, 4-chloromercuribenzoate, Cu2+, FeSO4, FeCl3, CdSO4, ZnSO4, CuSO4, EDTA, alpha,alpha'-dipyridiyl, o-phenanthroline, dimethylglyoxime, dithizon, NaCN, amytal, veronal, antimycin, 2,4-dinitrophenol and thyroxin [Märki 1960]
KM in Bos taurus: 0.0025 mM for menadione (cofactor NADH) [Giuditta 1961]; 0.024 mM for methylene blue (cofactor NADPH) [Giuditta 1961]; 0.04 mM for menadione (cofactor NADPH) [Giuditta 1961]; 0.3 mM for vitamin K1 (cofactor NADPH) [Giuditta 1961]; 0.33 mM for vitamin K1 (cofactor NADH) [Giuditta 1961]; 1.4 mM for potassium ferricyanide (cofactor NADPH) [Giuditta 1961]; 1.7 mM for potassium ferricyanide (cofactor NADH) [Giuditta 1961]
kcat in Bos taurus: 11700 s-1 for menadione [Märki 1960]
Specific activity in Bos taurus: 230000.0 units/mg, 1 unit is defined as the amount of enzyme causing a decrease in absorbance at 340 nm of 0.001/min [Giuditta 1961]; 1400000.0, 1 unit is defined as the amount of enzyme causing a decrease in absorbance at 340 nm of 0.001/min [Märki 1960]
Expression in Bos taurus: up-regulated (NQO1 is inducible) [Bongard 2011]
Localisation in Bos taurus: cytosol [Lind 1990]; microsome [Lind 1990]; mitochondrion [Lind 1990]
Source tissue in Bos taurus: brain [Giuditta 1961, Lind 1990]; heart [Märki 1960, Lind 1990]; kidney [Märki 1960, Lind 1990]; liver [Märki 1960, Lind 1990]; lung [Märki 1960, Lind 1990, Bongard 2011]; mammary gland [Lind 1990]; skeletal muscle [Lind 1990]; small intestine [Lind 1990]; artery (pulmonary arterial endothelial cell. Increase in enzyme protein and activity upon hyperoxia, i.e. exposure to 95% O2 for 48 h) [Merker 2006]; endothelium (pulmonary arterial endothelial cell. Increase in enzyme protein and activity upon hyperoxia, i.e. exposure to 95% O2 for 48 h) [Merker 2006]; endothelial cell (pulmonary arterial, sulforaphane-treated) [Bongard 2011]; endothelium (pulmonary) [Bongard 2011]; the enzyme is present in a wide range of tissue and cell types including the pulmonary endothelium and other lung cells [Bongard 2011]
Molecular weight in Bos taurus: 52000 Da (sedimentation equilibrium, sedimentation velocity) [Märki 1960]
pH optimum in Bos taurus: 5.7 (menadione) [Märki 1960]; 7.4 (assay at) [Bongard 2011]
pH range in Bos taurus: 4.8-9.8 [Märki 1960]
Temperature optimum in Bos taurus: 37 °C (assay at) [Bongard 2011]
Storage in Bos taurus: -20°C, some weeks [Märki 1960]
Reaction and mechanism in Escherichia coli: NAD(P)H + H+ + a quinone = NAD(P)+ + a hydroquinone (ping-pong mechanism with substrate inhibition) [Kim 2008b]
Natural substrates and products in Escherichia coli: role of enzyme in protecting against environmental stressors [Patridge 2006]
Substrates and products in Escherichia coli: 1,4-benzoquinone + NAD(P)H + H+ -> 1,4-benzoquinol + NAD(P)+ [Patridge 2006]; 1,4-benzoquinone + NADH + H+ <=> 1,4-benzoquinol + NAD+ [Patridge 2006]; 1,4-naphthoquinone + NAD(P)H -> 1,4-naphthohydroquinone + NAD(P)+ [Patridge 2006]; 2,3-dihydroxy-5-methyl-1,4-benzoquinone + NAD(P)H -> 2,3-dihydroxy-5-methyl-1,4-benzoquinol + NAD(P)+ [Patridge 2006]; menadione + NAD(P)H -> reduced menadione + NAD(P)+ [Patridge 2006]; NAD(P)H + H+ + oxidized 2,6-dichlorophenolindophenol -> NAD(P)+ + reduced 2,6-dichlorophenolindophenol [Patridge 2006]; [Fe(CN)6]3- + NAD(P)H -> [Fe(CN)6]4- + NAD(P)+ [Patridge 2006]; methyl-1,4-benzoquinone + NADPH + H+ -> methyl-1,4-benzoquinol + NADP+ (two-electron mechanism) [Kim 2008b]
Cofactors in Escherichia coli: FMN (one molecule per monomer) [Patridge 2006]; NADH [Patridge 2006, Carey 2007]; NADPH [Patridge 2006]; FMN [Wolfova 2008, Carey 2007]; FAD [Carey 2007]
KM in Escherichia coli: 0.0058 mM for 1,4-benzoquinone (pH 7.2, 37°C) [Patridge 2006]; 0.014 mM for NADH (pH 7.2, 37°C) [Patridge 2006]; 0.17 mM for NADPH (pH 7.2, 37°C) [Patridge 2006]; 0.0625 mM for NADPH (mutant Y140F, pH 7.5, temperature not specified in the publication) [Kim 2008b]; 0.0656 mM for NADPH (wild-type, pH 7.5, temperature not specified in the publication) [Kim 2008b]; 0.0915 mM for NADPH (mutant W139F, pH 7.5, temperature not specified in the publication) [Kim 2008b]; 0.195 mM for NADPH (mutant W139I, pH 7.5, temperature not specified in the publication) [Kim 2008b]; 0.225 mM for NADPH (mutant W139A, pH 7.5, temperature not specified in the publication) [Kim 2008b]; 0.395 mM for NADPH (mutant N143A, pH 7.5, temperature not specified in the publication) [Kim 2008b]; 0.403 mM for NADPH (mutant N143L, pH 7.5, temperature not specified in the publication) [Kim 2008b]
kcat in Escherichia coli: 6 s-1 for NADPH (pH 7.2, 37°C) [Patridge 2006]; 8.9 s-1 for NADH (pH 7.2, 37°C) [Patridge 2006]; 370 s-1 for 1,4-benzoquinone (pH 7.2, 37°C) [Patridge 2006]; 18.7 s-1 for NADPH (mutant N143A, pH 7.5, temperature not specified in the publication) [Kim 2008b]; 25.2 s-1 for NADPH (mutant N143L, pH 7.5, temperature not specified in the publication) [Kim 2008b]; 32.3 s-1 for NADPH (mutant W139A, pH 7.5, temperature not specified in the publication) [Kim 2008b]; 34.2 s-1 for NADPH (wild-type, pH 7.5, temperature not specified in the publication) [Kim 2008b]; 37.1 s-1 for NADPH (mutant W139F, pH 7.5, temperature not specified in the publication) [Kim 2008b]; 45.2 s-1 for NADPH (mutant Y140F, pH 7.5, temperature not specified in the publication) [Kim 2008b]; 53.5 s-1 for NADPH (mutant W139I, pH 7.5, temperature not specified in the publication) [Kim 2008b]
kcat/KM in Escherichia coli: 48 mM-1 s-1 for NADPH (mutant N143A, pH 7.5, temperature not specified in the publication) [Kim 2008b]; 63 mM-1 s-1 for NADPH (mutant N143L, pH 7.5, temperature not specified in the publication) [Kim 2008b]; 144 mM-1 s-1 for NADPH (mutant W139A, pH 7.5, temperature not specified in the publication) [Kim 2008b]; 278 mM-1 s-1 for NADPH (mutant W139I, pH 7.5, temperature not specified in the publication) [Kim 2008b]; 407 mM-1 s-1 for NADPH (mutant W139F, pH 7.5, temperature not specified in the publication) [Kim 2008b]; 522 mM-1 s-1 for NADPH (wild-type, pH 7.5, temperature not specified in the publication) [Kim 2008b]; 727 mM-1 s-1 for NADPH (mutant Y140F, pH 7.5, temperature not specified in the publication) [Kim 2008b]
Specific activity in Escherichia coli: 50 µmol/min/mg (substrate [Fe(CN)6]3-, pH 7.2, 37°C) [Patridge 2006]; 160 µmol/min/mg (substrate 2,6-dichlorophenolindophenol, pH 7.2, 37°C) [Patridge 2006]; 430 µmol/min/mg (substrate menadione, pH 7.2, 37°C) [Patridge 2006]; 560 µmol/min/mg (substrate 1,4-naphthoquinone, pH 7.2, 37°C) [Patridge 2006]; 930 µmol/min/mg (substrate 2,3-dihydroxy-5-methyl-1,4-benzoquinone, pH 7.2, 37°C) [Patridge 2006]; 990 µmol/min/mg (substrate 1,4-benzoquinone, pH 7.2, 37°C) [Patridge 2006]
Variants in Escherichia coli: enzyme knockout mutant, no phenotypes, but N-trichloromethyl-mercapto-4-cyclohexen-1,2-dicarboximide and 8-hydroxyquinoline significantly inhibit growth of mutant relative to growth of wild-type [Patridge 2006]; N143A (residue near NADPH-binding site. About 10% of wild-type activity) [Kim 2008b]; N143L (residue near NADPH-binding site. About 10% of wild-type activity) [Kim 2008b]; W139A (residue near NADPH-binding site. About 30% of wild-type activity) [Kim 2008b]; W139F (residue near NADPH-binding site. Activity comparable to wild-type) [Kim 2008b]; W139I (residue near NADPH-binding site. About 50% of wild-type activity) [Kim 2008b]; Y140A (residue near NADPH-binding site. Almost complete loss of activity) [Kim 2008b]; Y140F (residue near NADPH-binding site. Activity comparable to wild-type) [Kim 2008b]; Y140I (residue near NADPH-binding site. Almost complete loss of activity) [Kim 2008b]
Subunits in Escherichia coli: tetramer (4 * 21200, SDS-PAGE) [Patridge 2006]; tetramer [Carey 2007]
Molecular weight in Escherichia coli: 21200 Da (4 * 21200, SDS-PAGE) [Patridge 2006]; 79000 Da (dynamic light scattering) [Patridge 2006]; 21000 SDS-PAGE [Wolfova 2008]
pH range in Escherichia coli: 6-8 (more than 95% of maximum activity within this range) [Patridge 2006]
Crystal structure in Escherichia coli: with and without FMN using the sitting drop vapor-diffusion technique [Wolfova 2008]; crystal structure of WrbA with oxidized FMN [Carey 2007]; native enzyme and in complex with NADPH. The N-terminal domain, which adopts the Rossmann fold, provides a platform for NADPH binding, whereas the C-terminal domain, which contains a hydrophobic pocket connected to the NADPH-binding site, plays important roles in substrate binding. Asn143 near the NADPH-binding site is involved in substrate binding and catalysis [Kim 2008b]
Cloning in Escherichia coli: expression in Escherichia coli Escherichia coli [Wolfova 2008]
Purification in Escherichia coli: for crystallization [Wolfova 2008]
Application in Escherichia coli: biotechnology the flavoprotein WrbA from Escherichia coli represents a new family of multimeric flavodoxin-like proteins implicated in cell protection against oxidative stress, WrbA has NAD(P)H: quinone reductase activity, forms multimers and binds FMN only weakly Escherichia coli [Wolfova 2008]; WrbA bridges flavodoxins and oxidoreductases. WrbA shows a close relationship to mammalian Nqo1 [Carey 2007]
Substrates and products in Phanerodontia chrysosporium: 2-hydroxymethyl-5-methoxy-2,5-cyclohexadiene-1,4-dione + NAD(P)H -> 2-hydroxymethyl-5-methoxy-2,5-cyclohexadiene-1,4-diol + NAD(P)+ [Constam 1991]; 2-methoxy-2,5-cyclohexadiene-1,4-dione + NAD(P)H -> 2-methoxy-2,5-cyclohexadiene-1,4-diol + NAD(P)+ [Constam 1991]; 2-methoxy-5-(methoxymethyl)-2,5-cyclohexadiene + NADH + H+ <=> 2-methoxy-5-methoxymethyl-2,5-cyclohexadiene-1,4-diol + NAD+ [Constam 1991]; 2-methoxy-5-(methoxymethyl)-2,5-cyclohexadiene-1,4-dione + NAD(P)H -> 2-methoxy-5-methoxymethyl-2,5-cyclohexadiene-1,4-diol + NAD(P)+ [Constam 1991]; 4,5-dimethoxy-3,5-cyclohexadiene-1,2-dione -> 4,5-dimethoxy-3,5-cyclohexadiene-1,2-diol + NAD(P)+ [Constam 1991]; 2,5-di-tert-butyl-1,4-benzoquinone + NADH -> 2,5-di-tert-butyl-1,4-benzoquinol + NAD+ [Brock 1995]; 2,6-dichlorophenolindophenol + NADPH -> reduced 2,6-dichlorophenolindophenol + NADP+ [Brock 1995]; 2,6-dimethoxy-1,4-benzoquinone + NADH -> 2,6-dimethoxy-1,4-benzoquinol + NAD+ [Brock 1995]; 2-methoxy-1,4-benzoquinone + NADPH -> 2-methoxy-1,4-benzoquinol + NADP+ [Brock 1995]; menadione + NADH -> reduced menadione + NAD+ [Brock 1995]; catalyzes the two-electron reduction of several quinones and other electron acceptors utilizing either NADH or NADPH as an electron donor [Brock 1995]
Cofactors in Phanerodontia chrysosporium: FMN (absoprtion maxima at 375 and 450 nm) [Brock 1995]; NADH [Brock 1995]; NADPH [Brock 1995]
Inhibitors (-) in Phanerodontia chrysosporium: 3,3'-methylene-bis(4-hydroxycoumarin) (trivial name dicoumarol, slight inhibition) [Constam 1991]; Cibacron blue 3GA [Brock 1995]; dicumarol [Brock 1995]
KM in Phanerodontia chrysosporium: 0.005 mM for NADH [Constam 1991]; 0.115 mM for 2-methoxy-5-(methoxymethyl)-2,5-cyclohexadiene [Constam 1991]; 0.115 mM for 2-methoxy-5-(methoxymethyl)-2,5-cyclohexadiene-1,4-dione [Constam 1991]; 0.0024 mM for 2-methoxy-1,4-benzoquinone (pH 6.0, temperature not specified in the publication) [Brock 1995]; 0.0074 mM for 2,6-dimethoxy-1,4-benzoquinone (pH 6.0, temperature not specified in the publication) [Brock 1995]; 0.0105 mM for 2,6-dichlorophenolindophenol (pH 6.0, temperature not specified in the publication) [Brock 1995]; 0.0208 mM for 2,5-di-tert-butyl-1,4-benzoquinone (pH 6.0, temperature not specified in the publication) [Brock 1995]; 0.032 mM for menadione (pH 6.0, temperature not specified in the publication) [Brock 1995]; 0.048 mM for NADPH (pH 6.0, temperature not specified in the publication) [Brock 1995]; 0.055 mM for NADH (pH 6.0, temperature not specified in the publication) [Brock 1995]
kcat in Phanerodontia chrysosporium: 330 s-1 for 2,6-dichlorophenolindophenol (pH 6.0, temperature not specified in the publication) [Brock 1995]; 560 s-1 for 2,6-dimethoxy-1,4-benzoquinone (pH 6.0, temperature not specified in the publication) [Brock 1995]; 760 s-1 for NADPH (pH 6.0, temperature not specified in the publication) [Brock 1995]; 800 s-1 for NADH (pH 6.0, temperature not specified in the publication) [Brock 1995]; 1400 s-1 for 2,5-di-tert-butyl-1,4-benzoquinone (pH 6.0, temperature not specified in the publication) [Brock 1995]; 4900 s-1 for menadione (pH 6.0, temperature not specified in the publication) [Brock 1995]; 440000 s-1 for 2-methoxy-1,4-benzoquinone (pH 6.0, temperature not specified in the publication) [Brock 1995]
kcat/KM in Phanerodontia chrysosporium: 15 mM-1 s-1 for NADH (pH 6.0, temperature not specified in the publication) [Brock 1995]; 16 mM-1 s-1 for NADPH (pH 6.0, temperature not specified in the publication) [Brock 1995]; 31 mM-1 s-1 for 2,6-dichlorophenolindophenol (pH 6.0, temperature not specified in the publication) [Brock 1995]; 67 mM-1 s-1 for 2,5-di-tert-butyl-1,4-benzoquinone (pH 6.0, temperature not specified in the publication) [Brock 1995]; 150 mM-1 s-1 for menadione (pH 6.0, temperature not specified in the publication) [Brock 1995]; 760 mM-1 s-1 for 2,6-dimethoxy-1,4-benzoquinone (pH 6.0, temperature not specified in the publication) [Brock 1995]; 180000 mM-1 s-1 for 2-methoxy-1,4-benzoquinone (pH 6.0, temperature not specified in the publication) [Brock 1995]
Specific activity in Phanerodontia chrysosporium: 217 µmol/min/mg (pH 6.0, temperature not specified in the publication) [Brock 1995]
Expression in Phanerodontia chrysosporium: up-regulated (expressed in cultures grown under both nitrogen-sufficient and nitrogen-limiting conditions) [Brock 1995]
Localisation in Phanerodontia chrysosporium: intracellular [Constam 1991]
Source tissue in Phanerodontia chrysosporium: mycelium [Constam 1991]
Subunits in Phanerodontia chrysosporium: dimer (2 * 22000, SDS-PAGE) [Brock 1995]
Molecular weight in Phanerodontia chrysosporium: 47000-69000 Da (gel filtration, SDS-PAGE) [Constam 1991]; 44000 Da (gel filtration) [Brock 1995]
pH optimum in Phanerodontia chrysosporium: 8 (2-methoxy-5-(methoxymethyl)-2,5-cyclohexadiene) [Constam 1991]; 8.5 (2-hydroxymethyl-5-methoxy-2,5-cyclohexadiene-1,4-dione) [Constam 1991]; 5-6.5 [Brock 1995]
Temperature optimum in Phanerodontia chrysosporium: 30 °C [Brock 1995]
pI in Phanerodontia chrysosporium: 4.3 (isoelectric focusing) [Brock 1995]

Enzyme: EC 1.6.5.2: NAD(P)H dehydrogenase (quinone).
Protein in Paracoccus denitrificans: Pden_4071 (A1B9E3) [Sedlacek 2014]
Names used in Paracoccus denitrificans: FerB [Sedlacek 2014]; ferric reductase B [Sedlacek 2014]; NAD(P)H:acceptor oxidoreductase [Sedlacek 2014]; Pden_4071 [Sedlacek 2014]
Protein in Bos taurus: studied in [Giuditta 1961, Märki 1960, Lind 1990, Merker 2006, Bongard 2011]
Names used in Bos taurus: NAD(P)H:quinone oxidoreductase [Bongard 2011]; NQO1 [Bongard 2011]
Protein in Escherichia coli: wrbA (P0A8G6) (tryptophan repressor-binding protein) [Patridge 2006]; wrbA (P0A8G6) [Wolfova 2008]; studied in [Carey 2007]; qorB (P39315) [Kim 2008b]
Names used in Escherichia coli: WrbA [Patridge 2006, Carey 2007]; NADPH:quinone oxidoreductase [Wolfova 2008]; WrbA has NAD(P)H:quinone reductase activity [Wolfova 2008]; QOR2 [Kim 2008b]
Protein in Phanerodontia chrysosporium: studied in [Constam 1991]; qr (Q9Y763) [Brock 1995]
Names used in Phanerodontia chrysosporium: 1,4-benzoquinone reductase [Brock 1995]

References:
[Giuditta 1961] Giuditta, A.; Strecker, H.J. Purification and some properties of a brain diaphorase (1961), Biochim. Biophys. Acta, 48, 10-19.
[Märki 1960] Märki, F.; Martius, C. Vitamin K-Reduktase, Darstellung und eigenschaften (1960), Biochem. Z., 333, 111-135.
[Lind 1990] Lind, C.; Cadenas, E.; Hochstein, P.; Ernster, L. DT-diaphorase: purification, properties, and function (1990), Methods Enzymol., 186, 287-301.
[Constam 1991] Constam, D.; Muheim, A.; Zimmermann, W.; Fiechter, A. Purification and partial characterization of an intracellular NADH:quinone oxidoreductase from Phanerochaete chrysosporium (1991), J. Gen. Microbiol., 137, 2209-2214.
[Merker 2006] Merker, M.P.; Audi, S.H.; Bongard, R.D.; Lindemer, B.J.; Krenz, G.S. Influence of pulmonary arterial endothelial cells on quinone redox status: effect of hyperoxia-induced NAD(P)H:quinone oxidoreductase 1 (2006), Am. J. Physiol., 290, L607-619.
[Patridge 2006] Patridge, E.V.; Ferry, J.G. WrbA from Escherichia coli and Archaeoglobus fulgidus is an NAD(P)H:quinone oxidoreductase (2006), J. Bacteriol., 188, 3498-3506.
[Wolfova 2008] Wolfova, J.; Brynda, J.; Mesters, J.R.; Carey, J.; Grandori, R.; Smatanova, I.K. Crystallographic study of Escherichia coli flavoprotein WrbA, a new NAD(P)H-dependent quinone oxidoreductase (2008), Mater. Struct. Chem. Biol. Phys. Technol., 15, 55-57.
[Carey 2007] Carey, J.; Brynda, J.; Wolfova, J.; Grandori, R.; Gustavsson, T.; Ettrich, R.; Smatanova, I.K. WrbA bridges bacterial flavodoxins and eukaryotic NAD(P)H:quinone oxidoreductases (2007), Protein Sci., 16, 2301-2305.
[Kim 2008b] Kim, I.K.; Yim, H.S.; Kim, M.K.; Kim, D.W.; Kim, Y.M.; Cha, S.S.; Kang, S.O. Crystal structure of a new type of NADPH-dependent quinone oxidoreductase (QOR2) from Escherichia coli (2008), J. Mol. Biol., 379, 372-384.
[Bongard 2011] Bongard, R.D.; Krenz, G.S.; Gastonguay, A.J.; Williams, C.L.; Lindemer, B.J.; Merker, M.P. Characterization of the threshold for NAD(P)H:quinone oxidoreductase activity in intact sulforaphane-treated pulmonary arterial endothelial cells (2011), Free Radic. Biol. Med., 50, 953-962.
[Brock 1995] Brock, B.J.; Rieble, S.; Gold, M.H. Purification and Ccaracterization of a 1,4-benzoquinone reductase from the basidiomycete Phanerochaete chrysosporium (1995), Appl. Environ. Microbiol., 61, 3076-3081 .
[Sedlacek 2014] Sedlacek, V.; Klumpler, T.; Marek, J.; Kucera, I. The structural and functional basis of catalysis mediated by NAD(P)H acceptor oxidoreductase (FerB) of Paracoccus denitrificans (2014), PLoS ONE, 9, e96262 .